Left side:
- glycocholate: CHEBI:29746; formula C26H42NO6, charge -1; SMILES C[C@H](CCC(=O)NCC(=O)[O-])[C@H]1CC[C@H]2[C@@H]3[C@H](O)C[C@@H]4C[C@H](O)CC[C@]4(C)[C@H]3C[C@H](O)[C@]12C
- L-arginine [L-argininium(1+)]: CHEBI:32682; formula C6H15N4O2, charge 1; SMILES NC(=[NH2+])NCCC[C@H]([NH3+])C(=O)[O-]
Right side:
- L-arginocholate: CHEBI:229713; formula C30H52N4O6, charge 0; SMILES C[C@H](CCC(=O)N[C@@H](CCCNC(N)=[NH2+])C(=O)[O-])[C@H]1CC[C@H]2[C@@H]3[C@H](O)C[C@@H]4C[C@H](O)CC[C@]4(C)[C@H]3C[C@H](O)[C@]12C
- glycine [glycine zwitterion]: CHEBI:57305; formula C2H5NO2, charge 0; SMILES [NH3+]CC(=O)[O-]
Reaction SMILES (left to right): [H][C@@]12C[C@H](O)CC[C@]1(C)[C@@]1([H])C[C@H](O)[C@@]3(C)[C@@]([H])(CC[C@]3([H])[C@H](C)CCC(=O)NCC(=O)[O-])[C@]1([H])[C@H](O)C2.NC(=[NH2+])NCCC[C@H]([NH3+])C(=O)[O-]>>[H][C@@]12C[C@H](O)CC[C@]1(C)[C@@]1([H])C[C@H](O)[C@@]3(C)[C@@]([H])(CC[C@]3([H])[C@H](C)CCC(=O)N[C@@H](CCCNC(N)=[NH2+])C(=O)[O-])[C@]1([H])[C@H](O)C2.[NH3+]CC(=O)[O-]
Status: approved, chemically balanced.

Enzymes curated in Swiss-Prot (1 proteins, 1 organisms):
- Clostridium perfringens (strain 13 / Type A): cbh, Bile salt hydrolase/transferase (P54965; physiological direction left-to-right; experimental; PMID:38326608)

Literature: PMID:38326608

These participants make up RHEA:79119: glycocholate + L-arginine = L-arginocholate + glycine
Specific form of: glycocholate + an L-alpha-amino acid = an N-choloyl-L-alpha-amino acid + glycine (RHEA:79095)
